jmjd1ca (ZFIN:ZDB-GENE-130530-832)
GO-CAM causal activity model. Organism: Danio rerio.

Annotated activities:
- jmjd1ca acts causally upstream of or within hematopoietic progenitor cell differentiation [mutant phenotype: PMID 24240475]